Organism: Sphingopyxis alaskensis (strain DSM 13593 / LMG 18877 / RB2256) (Sphingomonas alaskensis)

Member: Cobyric acid synthase, gene cobQ (Sala_2756), UniProt Q1GPG1
  Function: Catalyzes amidations at positions B, D, E, and G on adenosylcobyrinic A,C-diamide. NH(2) groups are provided by glutamine, and one molecule of ATP is hydrogenolyzed for each amidation.
  Evidence for the pathway: by sequence model

Pathway: adenosylcobalamin biosynthesis (cofactor biosynthesis) in Sphingopyxis alaskensis (strain DSM 13593 / LMG 18877 / RB2256) (Sphingomonas alaskensis).
